Organism: Homo sapiens
Source: GPCRdb, functional category of intercellular communication
Parent category: receptor

Members (1):
GHSR

Category: class a rhodopsin peptide ghrelin